Eif4a1: innate immunity interactions
Curated in InnateDB. Organism: Mus musculus.

- Eed physically associates with Eif4a1 (physical association). coimmunoprecipitation, stem cell, embryo, PMID 24457600